Organism: Parastagonospora nodorum (strain SN15 / ATCC MYA-4574 / FGSC 10173) (Glume blotch fungus) (Phaeosphaeria nodorum)

Member: Cytoplasmic tRNA 2-thiolation protein 2, gene NCS2, UniProt Q0UDH1
  Location: Cytoplasm
  Function: Plays a central role in 2-thiolation of mcm(5)S(2)U at tRNA wobble positions of tRNA(Lys), tRNA(Glu) and tRNA(Gln). May act by forming a heterodimer with NCS6 that ligates sulfur from thiocarboxylated URM1 onto the uridine of tRNAs at wobble position. Prior mcm(5) tRNA modification by the elongator complex is required for 2-thiolation. May also be involved in protein urmylation.
  Evidence for the pathway: by sequence model

Pathway: 5-methoxycarbonylmethyl-2-thiouridine-tRNA biosynthesis (trna modification) in Parastagonospora nodorum (strain SN15 / ATCC MYA-4574 / FGSC 10173) (Glume blotch fungus) (Phaeosphaeria nodorum).
